MNXR181020: thiosulfate:quinone oxidoreductase

Reaction: 2 thiosulfate + phylloquinone = phylloquinol + tetrathionate
Mass and charge balanced.
Compounds:
- thiosulfate (MNXM1094289; chebi:33542), HO3S2, charge -1, SMILES [H]SS(=O)(=O)[O-]
- phylloquinone (MNXM1364296; chebi:18067), C31H46O2, charge 0, SMILES CC1=C(C/C=C(\C)CCC[C@H](C)CCC[C@H](C)CCCC(C)C)C(=O)C2=C(C=CC=C2)C1=O
- phylloquinol (MNXM1364297; chebi:28433), C31H48O2, charge 0, SMILES CC1=C(C/C=C(\C)CCC[C@H](C)CCC[C@H](C)CCCC(C)C)C(O)=C2C=CC=CC2=C1O
- tetrathionate (MNXM1781; chebi:15226), O6S4, charge -2, SMILES O=S(=O)([O-])SSS(=O)(=O)[O-]
EC numbers: 1.8.5.2 (thiosulfate dehydrogenase (quinone))

The same reaction in each source database:
- ModelSEED rxn35651 (thiosulfate:quinone oxidoreductase; 1.8.5.2-RXN.c.metaexp.2-METHYL-3-PHYTYL-14-NAPHTHOQUINONE_CPD-12831; TQO; thiosulfate dehydrogenase (quinone); thiosulfate oxidoreductase, tetrathionate-forming; thiosulfate:6-decylubiquinone oxidoreductase; thiosulphate:quinone oxidoreductase): 2 H2S2O3 + Vitamin K1 = Tetrathionate + Phytonadiol
- ModelSEED rxn35658 (thiosulfate:quinone oxidoreductase; 1.8.5.2-RXN.e.metaexp.2-METHYL-3-PHYTYL-14-NAPHTHOQUINONE_CPD-12831; TQO; thiosulfate dehydrogenase (quinone); thiosulfate oxidoreductase, tetrathionate-forming; thiosulfate:6-decylubiquinone oxidoreductase; thiosulphate:quinone oxidoreductase): 2 H2S2O3 + Vitamin K1 = Tetrathionate + Phytonadiol
